Bevantolol Action Pathway (SMP0000668, PW000645)

Organism: Homo sapiens
Category: Metabolite Pathway / Drug Action

Description
Bevantolol hydrocholride, also known as bevantolol, is a cardioselective beta blocker prescribed to treat angina pectoris and hypertension. Bevantolol is an antagonist of beta-1 adrenoreceptors to block the G protein signalling cascade and inhibit epinephrine induced sympathetic activation such as, increased heart rate. It does not have intrinsic sympathomimetic activity therefore does not stimulate beta-adrenergic receptors. This results in a decrease in preload and blood pressure.

Reactions and transport
1. Transport: 3 Sodium [Extracellular Space] + Calcium [Cytosol] => Calcium [Extracellular Space] + 3 Sodium [Cytosol]; transporter: Sodium/calcium exchanger 1 (SLC8A1)
2. Transport: Potassium [Cytosol] => Potassium [Extracellular Space]; transporter: Potassium channel subfamily K member 1 (KCNK1), ATP-sensitive inward rectifier potassium channel (IKATP) (KCNJ8, ABCC8, KCNJ11, ABCC9), Voltage-gated rapid delayed rectifying potassium channel (IKr) (KCNE2, KCNH2, ALG10B), Inward rectifier potassium channel (IK1) (KCNJ2, KCNJ4), Voltage-gated slow delayed rectifying potassium channel (IK5) (KCNQ1, KCNE1), Voltage-gated ultra rapid delayed rectifying potassium channel (DLG1, KCNA5), Voltage-gated rapidly activating transient outward delayed rectifying potassium channel (IKto) (KCNIP2, KCND3), Acetylcholine-activated potassium channel (IKACh) (KCNJ5, KCNJ3)
3. Transport: Sodium [Extracellular Space] + Potassium [Cytosol] => Sodium [Cytosol] + Potassium [Extracellular Space]; transporter: Potassium/sodium hyperpolarization-activated cyclic nucleotide-gated channel 4 (HCN4)
4. Transport: 3 Sodium [Cytosol] + 2 Potassium [Extracellular Space] => 3 Sodium [Extracellular Space] + 2 Potassium [Cytosol]; transporter: Sodium/potassium ATPase (ATP1B2, ATP1A1, ATP1B1, FXYD2, ATP1A4, ATP1A2, ATP1B3, ATP1A3)
5. Transport: Sodium [Extracellular Space] => Sodium [Cytosol]; transporter: Voltage-gated sodium channel (INa) (SCN5A, SNTB1, SNTB2, SNTA1)
6. Transport: Calcium [Extracellular Space] => Calcium [Cytosol]; transporter: Voltage-gated T-type calcium channel (ICaT) (CACNA1G, CACNA1H), Voltage-depenent L-type calcium channel (CACNA2D2, CACNB1, CACNA1C)
7. Transport: Calcium [Cytosol] => Calcium [sarcoplasmic reticulum]; transporter: Ryanodine receptor 2 (RYR2)
8. Adenosine triphosphate [Cardiomyocyte, Cytosol] + Water [Cardiomyocyte, Cytosol] + Calcium [Cardiomyocyte, Cytosol] => Adenosine diphosphate [Cardiomyocyte, Cytosol] + Phosphate [Cardiomyocyte, Cytosol] + Calcium [Cardiomyocyte, sarcoplasmic reticulum]; catalyst: Sarcoplasmic/endoplasmic reticulum calcium ATPase 2 (ATP2A2) in sarcoplasmic reticulum; EC 3.6.3.8
9. Troponin + Calcium => Calcium_Troponin; in Cytoplasm

Regulation
Activation (+): cAMP-dependent protein kinase catalytic subunit alpha (PRKACA) [Cytosol]; cAMP-dependent protein kinase type I-alpha regulatory subunit (PRKAR1A) [Cytosol]; G-protein signalling cascade; Beta-1 adrenergic receptor (ADRB1) [Cell Membrane]
Activation (+): cAMP-dependent protein kinase catalytic subunit alpha (PRKACA) [Cytosol]; cAMP-dependent protein kinase catalytic subunit alpha activates Voltage-depenent L-type calcium channel; Voltage-depenent L-type calcium channel (CACNA2D2, CACNA1C, CACNB1) [Cell Membrane]
Activation (+): cAMP-dependent protein kinase catalytic subunit alpha (PRKACA) [Cytosol]; cAMP-dependent protein kinase catalytic subunit alpha activates Ryanodine receptor 2; Ryanodine receptor 2 (RYR2) [sarcoplasmic reticulum]
Activation (+): Calcium [Cytosol]; Calcium activates Ryanodine receptor 2; Ryanodine receptor 2 (RYR2) [sarcoplasmic reticulum]
Activation (+): G-protein signalling cascade; Muscarinic acetylcholine receptor M2 (CHRM2) [Cell Membrane]; Acetylcholine-activated potassium channel (IKACh) (KCNJ5, KCNJ3)
Inhibition (-): Cardiac phospholamban inhibits Sarcoplasmic/endoplasmic reticulum calcium ATPase 2; Sarcoplasmic/endoplasmic reticulum calcium ATPase 2 (ATP2A2); Cardiac phospholamban (PLN) [sarcoplasmic reticulum]
[Calcium:Troponin] activates (+) Tropomyosin (TPM1, TPM2)
Inhibition (-): Bevantolol Inhibition of Beta-1 adrenergic receptor; Bevantolol; Beta-1 adrenergic receptor (ADRB1)

Linked pathways
Muscle Contraction via Tropomyosin; G-protein signalling cascade; Cardiac phospholamban inhibits Sarcoplasmic/endoplasmic reticulum calcium ATPase 2; cAMP-dependent protein kinase catalytic subunit alpha activates Voltage-depenent L-type calcium channel; cAMP-dependent protein kinase catalytic subunit alpha activates Ryanodine receptor 2; Calcium activates Ryanodine receptor 2; Bevantolol Inhibition of Beta-1 adrenergic receptor

Proteins
Sodium/potassium-transporting ATPase subunit alpha-3 (ATP1A3, P13637); Ryanodine receptor 2 (RYR2, Q92736); ATP-binding cassette sub-family C member 8 (ABCC8, Q09428); Sodium channel protein type 5 subunit alpha (SCN5A, Q14524); ATPase, (Na+)/K+ transporting, beta 4 polypeptide (B7ZKV8); Sodium/potassium-transporting ATPase subunit gamma (FXYD2, P54710); Beta-1-syntrophin (SNTB1, Q13884); Troponin; ATP-binding cassette sub-family C member 9 (ABCC9, O60706); Sodium/potassium-transporting ATPase subunit beta-3 (ATP1B3, P54709); Potassium voltage-gated channel subfamily A member 5 (KCNA5, P22460); Disks large homolog 1 (DLG1, Q12959); Sarcoplasmic/endoplasmic reticulum calcium ATPase 2 (ATP2A2, P16615); Sodium/calcium exchanger 1 (SLC8A1, P32418); Inward rectifier potassium channel 2 (KCNJ2, P63252); Muscarinic acetylcholine receptor M2 (CHRM2, P08172); cAMP-dependent protein kinase catalytic subunit alpha (PRKACA, P17612); Sodium/potassium-transporting ATPase subunit beta-1 (ATP1B1, P05026); Sodium/potassium-transporting ATPase subunit beta-2 (ATP1B2, P14415); Voltage-dependent L-type calcium channel subunit alpha-1C (CACNA1C, Q13936); Potassium voltage-gated channel subfamily H member 2 (KCNH2, Q12809); Beta-2-syntrophin (SNTB2, Q13425); Alpha-1-syntrophin (SNTA1, Q13424); Potassium voltage-gated channel subfamily KQT member 1 (KCNQ1, P51787); Sodium/potassium-transporting ATPase subunit alpha-4 (ATP1A4, Q13733); Cardiac phospholamban (PLN, P26678); Potassium/sodium hyperpolarization-activated cyclic nucleotide-gated channel 4 (HCN4, Q9Y3Q4); Sodium/potassium-transporting ATPase subunit alpha-1 (ATP1A1, P05023); Voltage-dependent calcium channel subunit alpha-2/delta-2 (CACNA2D2, Q9NY47); Voltage-dependent T-type calcium channel subunit alpha-1G (CACNA1G, O43497); ATP-sensitive inward rectifier potassium channel 11 (KCNJ11, Q14654); Voltage-dependent T-type calcium channel subunit alpha-1H (CACNA1H, O95180); Voltage-dependent L-type calcium channel subunit beta-1 (CACNB1, Q02641); Beta-1 adrenergic receptor (ADRB1, P08588); cAMP-dependent protein kinase type I-alpha regulatory subunit (PRKAR1A, P10644); Potassium voltage-gated channel subfamily E member 1 (KCNE1, P15382); Kv channel-interacting protein 2 (KCNIP2, Q9NS61); Potassium voltage-gated channel subfamily E member 2 (KCNE2, Q9Y6J6); G protein-activated inward rectifier potassium channel 1 (KCNJ3, P48549); G protein-activated inward rectifier potassium channel 4 (KCNJ5, P48544); Inward rectifier potassium channel 4 (KCNJ4, P48050); Potassium voltage-gated channel subfamily D member 3 (KCND3, Q9UK17); Potassium channel subfamily K member 1 (KCNK1, O00180); Sodium/potassium-transporting ATPase subunit alpha-2 (ATP1A2, P50993); ATP-sensitive inward rectifier potassium channel 8 (KCNJ8, Q15842); Putative Dol-P-Glc:Glc(2)Man(9)GlcNAc(2)-PP-Dol alpha-1,2-glucosyltransferase (ALG10B, Q5I7T1); Tropomyosin beta chain (TPM2, P07951); Tropomyosin alpha-1 chain (TPM1, P09493)

Metabolites
Adenosine diphosphate; Adenosine triphosphate; Bevantolol; Calcium; Phosphate; Potassium; Sodium; Water

References
PMID 2888789, PMID 2871786, PMID 1977302, PMID 2825170, PMID 10477438, PMID 15164054, PMID 2430951, PMID 7536695, PMID 14702039, PMID 12953268, PMID 12539047, PMID 15174025